MNXR159367: 2-lysophosphatidylethanolamine O-acyl transferase (20:5(5Z,8Z,11Z,14Z,17Z)/14:0)

Reaction: 1-20:5(5Z,8Z,11Z,14Z,17Z)-2-lysophosphatidylethanolamine + tetradecanoyl-CoA = Phosphatidylethanolamine(20:5(5Z,8Z,11Z,14Z,17Z)/14:0) + CoA
Not balanced or not checked.

The same reaction in each source database:
- BiGG LPEAT_EPA_MYRS_sn2_c (2-lysophosphatidylethanolamine O-acyl transferase (20:5(5Z,8Z,11Z,14Z,17Z)/14:0)): Coenzyme A + Phosphatidylethanolamine(20:5(5Z,8Z,11Z,14Z,17Z)/14:0) = Tetradecanoyl-CoA (n-C14:0CoA) + 1-20:5(5Z,8Z,11Z,14Z,17Z)-2-lysophosphatidylethanolamine
